Reaction catalysed:
- (S)-2,3-epoxysqualene = lupeol
Rhea reactions: (S)-2,3-epoxysqualene = lupeol (RHEA:31383)
Pathways recorded on its proteins:
- Secondary metabolite biosynthesis; terpenoid biosynthesis (2)
- Terpene metabolism (1)

Swiss-Prot proteins (9 in 8 organisms):
- Ailanthus altissima (Tree-of-heaven) (Toxicodendron altissimum): OSC3 (P0DXI1)
- Arabidopsis thaliana (Mouse-ear cress): LUP1 (Q9C5M3), LUP2 (Q8RWT0)
- Betula platyphylla (Asian white birch): OSCBPW (Q8W3Z2)
- Bruguiera gymnorhiza (Burma mangrove) (Rhizophora gymnorhiza): LUS (A8CDT3)
- Citrus sinensis (Sweet orange) (Citrus aurantium var. sinensis): OSC3 (A0A067DDU9)
- Glycyrrhiza glabra (Licorice): LUS1 (Q764T8)
- Kalanchoe daigremontiana (Devil's backbone) (Bryophyllum daigremontianum): E2IUA9
- Ricinus communis (Castor bean): Q2XPU7

This is EC 5.4.99.41, lupeol synthase.
Class: Isomerases (EC 5.-.-.-) > Intramolecular transferases (EC 5.4.-.-) > Transferring other groups (EC 5.4.99.-)
Comments:
- Also forms some beta-amyrin.
- The recombinant enzyme from Arabidopsis thaliana gives a 1:1 mixture of lupeol and lupan-3beta,20-diol with small amounts of beta-amyrin, germanicol, taraxasterol and psi-taraxasterol.
- See EC 4.2.1.128.
- Formerly EC 5.4.99.n2.
